Automatic matches of the figure's words to Mus musculus gene names (unchecked): oh, Ndp, Hc

Paper: PMC2680003
Pathway figure: Proposed pathway for the NDP-sugar donor substrate of glycosyltransferase GilGT
